5-fluorocytidine
Homo sapiens, Comparative Toxicogenomics Database, MeSH C007745

Interactions in context:
- CDA protein results in increased metabolism of 5-fluorocytidine (PMID 21804305)
